Organism: Homo sapiens

Regulation collected from pathway and interaction resources:
CCND1 (G1/S-specific cyclin-D1) activates [this gene product] [ACSN, Wang; PMID 10385618, 10498883, 12006580, 9736735]
CCND2 (G1/S-specific cyclin-D2) activates [this gene product] [ACSN, Wang; PMID 10385618, 10498883, 12006580, 9736735]
CCND3 (G1/S-specific cyclin-D3) activates [this gene product] [ACSN, Wang; PMID 10385618, 10498883, 12006580, 9736735]
CDK4 (Cyclin-dependent kinase 4) activates [this gene product] [ACSN, Wang; PMID 10385618, 10498883, 12006580, 9736735]
CDK6 (Cyclin-dependent kinase 6) activates [this gene product] [ACSN, Wang; PMID 10385618, 10498883, 12006580, 9736735]
SIRT1 (NAD-dependent protein deacetylase sirtuin-1) activates [this gene product] [BioGRID, SPIKE; PMID 18004385, 19218236]
CCAR2 (Cell cycle and apoptosis regulator protein 2) inhibits [this gene product] [SIGNOR; PMID 26158765]
CCNE1+CDK2 complex activates [this gene product] [SPIKE; PMID 18319725]
CDK2 (Cyclin-dependent kinase 2) acts on [this gene product] [PhosphoSite, REACH, RLIMS-P, Sparser, iPTMnet; PMID 24728993]
MDM2 (E3 ubiquitin-protein ligase Mdm2) inhibits [this gene product] [SIGNOR; PMID 23376847]
PAF1 (RNA polymerase II-associated factor 1 homolog) activates [this gene product] [SPIKE; PMID 19906718]
AR (Androgen receptor) regulates transcription of [this gene product] [HTRIdb; PMID 20610535]
FOXP3 (Forkhead box protein P3) regulates transcription of [this gene product] [HTRIdb; PMID 20554955]
Transcription factors without a cited paper, each regulates transcription of [this gene product]: E2F4 [ARACNe-GTEx, PAZAR, ReMap, RegNetwork, TRED, DoRothEA confidence A]
NEAT1 acts on [this gene product] [lncrnadb; PMID 21874018]
SNHG3 acts on [this gene product] [lncrnadb; PMID 21874018]
Phosphorylation at Ser391 by CDK2 [PhosphoSite, REACH, RLIMS-P, Sparser; PMID 24728993]
Binding partners, no direction known: BCL11B [HPRD, SPIKE; PMID 17245431]; CBX1 [HINT, HPRD, HuRI, IntAct; PMID 33961781, 10202156, 11242053, 32296183]; CBX3 [HINT, HuRI, IntAct; PMID 33961781, 32296183]; CBX4 [HINT, Lit-BM-17; PMID 12101246, 22078878]; CBX5 [HINT, HPRD, HuRI, IntAct, Lit-BM-17, SPIKE; PMID 12565857, 12711603, 20562864, 25931448, 33961781, 16189514, 32296183, 32814053, 27705803]; HDAC1 [HINT, HPRD, SPIKE; PMID 11788710, 12711603, 10873456, 17145710]; HDAC2 [HINT, HPRD, SPIKE; PMID 11788710, 12711603, 17145710]; HOOK2 [HuRI, IntAct; PMID 21516116, 25416956]; KRTAP10-7 [HuRI, IntAct; PMID 25416956, 32296183]; LZTS2 [HuRI, IntAct; PMID 25416956, 32296183]; MBD1 [HPRD, SPIKE; PMID 12711603, 16713569]; PML [HPRD, SPIKE; PMID 16449642, 17145710]; RB1 [HPRD, SPIKE; PMID 11484059, 11533237, 16189514]; RBBP4 [HPRD, SPIKE; PMID 11788710, 16189514]; RRP8 [HPRD, SPIKE; PMID 18485871]

Intercellular roles and location: intracellular, receptor

Target: SUV39H1
Identifier: O43463
Protein name: Histone-lysine N-methyltransferase SUV39H1